UMP biosynthesis via salvage pathway in Neisseria gonorrhoeae (strain ATCC 700825 / FA 1090)

Class: Pyrimidine metabolism

Sub-pathway: UMP from uracil
Step 1 of 1: Uracil phosphoribosyltransferase, gene upp (NGO_0353), UniProt Q5F9P0, EC 2.4.2.9
  UMP + diphosphate = 5-phospho-alpha-D-ribose 1-diphosphate + uracil [RHEA:13017]
  Cofactors: Mg(2+)
  Regulation: Allosterically activated by GTP.
  Function: Catalyzes the conversion of uracil and 5-phospho-alpha-D-ribose 1-diphosphate (PRPP) to UMP and diphosphate.
  Evidence for the pathway: by sequence model
